Reaction catalysed:
- (S)-2-hydroxyglutarate + a quinone = a quinol + 2-oxoglutarate
Rhea reactions: (S)-2-hydroxyglutarate + a quinone = a quinol + 2-oxoglutarate (RHEA:58664)
Cofactors recorded on its proteins: FAD (3)
Pathways recorded on its proteins:
- Amino-acid degradation (3)

Swiss-Prot proteins (3 in 3 organisms):
- Escherichia coli (strain K12): lhgD (P37339)
- Escherichia coli O17:K52:H18 (strain UMN026 / ExPEC): ygaF (B7N6P4)
- Salmonella houtenae: lhgO (A0A5Y6MCT2)

This is EC 1.1.5.13, (S)-2-hydroxyglutarate dehydrogenase.
Other names: L-2-hydroxyglutarate dehydrogenase
Class: Oxidoreductases (EC 1.-.-.-) > Acting on the CH-OH group of donors (EC 1.1.-.-) > With a quinone or similar compound as acceptor (EC 1.1.5.-)
Comments:
- The enzyme, characterized from the bacterium Escherichia coli, contains an FAD cofactor that is not covalently attached.
- It is bound to the cytoplasmic membrane and is coupled to the membrane quinone pool.
